Organism: Homo sapiens
Location: Membrane; Single-pass membrane protein (Potential)
General function: Involved in acyl-CoA binding
Domains: ACBP (PF00887)

## Associated metabolites
Palmityl-CoA; Heptadecanoyl CoA; Stearoyl-CoA; Eicosanoyl-CoA; Acetyl-CoA; Propionyl-CoA; Butyryl-CoA; Pentanoyl-CoA; Heptanoyl-CoA; Octanoyl-CoA; Nonanoyl-CoA; Decanoyl-CoA (n-C10:0CoA); Undecanoyl-CoA; Lauroyl-CoA; Tetracosanoyl-CoA; Crotonoyl-CoA; Glutaconyl-CoA; trans-2-Hexenoyl-CoA; (2E)-Octenoyl-CoA; (2E)-Decenoyl-CoA; (2E)-Tetradecenoyl-CoA; 3Z-dodecenoyl-CoA; (2E)-Dodecenoyl-CoA; Isobutyryl-CoA; 2-Methylhexanoyl-CoA; Isovaleryl-CoA; Pristanoyl-CoA; 2-Methylbutyryl-CoA; Acrylyl-CoA; (2E)-Hexadecenoyl-CoA; trans-Octadec-2-enoyl-CoA; Hexanoyl-CoA

## Gene Ontology
Function: acyl-coa binding; fatty acid binding; lipid binding; binding

## References
PMID 14702039, PMID 15489334, PMID 18669648, PMID 19690332, PMID 18691976, PMID 17081983, PMID 18187866, PMID 15164054, PMID 17974005, PMID 18318008, PMID 19007248

Protein: Acyl-CoA-binding domain-containing protein 5 (gene ACBD5, UniProt Q5T8D3, HMDBP11375, locus 10p12.1)